4,6-Dichloro-3-methyl-cis-1,2-dihydroxycyclohexa-3,5-diene + NAD+ <=> 4,6-Dichloro-3-methylcatechol + NADH + H+
KEGG reaction R09213

Equation:
4,6-Dichloro-3-methyl-cis-1,2-dihydroxycyclohexa-3,5-diene + NAD+ <=> 4,6-Dichloro-3-methylcatechol + NADH + H+

Compounds:
- NAD+ (C00003, C21H28N7O14P2)
- NADH (C00004, C21H29N7O14P2)
- H+ (C00080, H)
- 4,6-Dichloro-3-methyl-cis-1,2-dihydroxycyclohexa-3,5-diene (C18301, C7H8Cl2O2)
- 4,6-Dichloro-3-methylcatechol (C18302, C7H6Cl2O2)

Substrate-product pairs:
- NAD+ / NADH (RC00001)
- 4,6-Dichloro-3-methyl-cis-1,2-dihydroxycyclohexa-3,5-diene / 4,6-Dichloro-3-methylcatechol (RC00057)

Pathways:
- Toluene degradation (map00623)
- Microbial metabolism in diverse environments (map01120)
- Degradation of aromatic compounds (map01220)

Enzymes:
- (EC 1.3.1.-)

Comment:
- cis-chlorobenzene dihydrodiol dehydrogenase
